Pathway: siroheme biosynthesis
Organism: Actinobacillus succinogenes (strain ATCC 55618 / DSM 22257 / CCUG 43843 / 130Z)

Class: Porphyrin-containing compound metabolism

Sub-pathway: precorrin-2 from uroporphyrinogen III
Step 1 of 1: Siroheme synthase, gene cysG (Asuc_1691), UniProt A6VPZ6, EC 2.1.1.107, 1.3.1.76, 4.99.1.4
  uroporphyrinogen III + 2 S-adenosyl-L-methionine = precorrin-2 + 2 S-adenosyl-L-homocysteine + H(+) [RHEA:32459]
  precorrin-2 + NAD(+) = sirohydrochlorin + NADH + 2 H(+) [RHEA:15613]
  siroheme + 2 H(+) = sirohydrochlorin + Fe(2+) [RHEA:24360]
  Function: Multifunctional enzyme that catalyzes the SAM-dependent methylations of uroporphyrinogen III at position C-2 and C-7 to form precorrin-2 via precorrin-1. Then it catalyzes the NAD-dependent ring dehydrogenation of precorrin-2 to yield sirohydrochlorin. Finally, it catalyzes the ferrochelation of sirohydrochlorin to yield siroheme.
  Evidence for the pathway: by sequence model

Sub-pathway: sirohydrochlorin from precorrin-2
Step 1 of 1: Siroheme synthase, gene cysG (Asuc_1691), UniProt A6VPZ6, EC 2.1.1.107, 1.3.1.76, 4.99.1.4
  uroporphyrinogen III + 2 S-adenosyl-L-methionine = precorrin-2 + 2 S-adenosyl-L-homocysteine + H(+) [RHEA:32459]
  precorrin-2 + NAD(+) = sirohydrochlorin + NADH + 2 H(+) [RHEA:15613]
  siroheme + 2 H(+) = sirohydrochlorin + Fe(2+) [RHEA:24360]
  Evidence for the pathway: by sequence model

Sub-pathway: siroheme from sirohydrochlorin
Step 1 of 1: Siroheme synthase, gene cysG (Asuc_1691), UniProt A6VPZ6, EC 2.1.1.107, 1.3.1.76, 4.99.1.4
  uroporphyrinogen III + 2 S-adenosyl-L-methionine = precorrin-2 + 2 S-adenosyl-L-homocysteine + H(+) [RHEA:32459]
  precorrin-2 + NAD(+) = sirohydrochlorin + NADH + 2 H(+) [RHEA:15613]
  siroheme + 2 H(+) = sirohydrochlorin + Fe(2+) [RHEA:24360]
  Function: Multifunctional enzyme that catalyzes the SAM-dependent methylations of uroporphyrinogen III at position C-2 and C-7 to form precorrin-2 via precorrin-1. Then it catalyzes the NAD-dependent ring dehydrogenation of precorrin-2 to yield sirohydrochlorin. Finally, it catalyzes the ferrochelation of sirohydrochlorin to yield siroheme.
  Evidence for the pathway: by sequence model
